ALDOA inhibits cell cycle arrest induced by DNA damage via the ATM-PLK1 pathway in pancreatic cancer cells
ALDOA inhibits cell cycle arrest induced by DNA damage via the ATM-PLK1 pathway in pancreatic cancer cells. Haidi Chen, et al. Cancer Cell Int. 2021;21:514. PMC8474727, F6

Schematic illustration depicting the function of ALDOA: ALDOA reverses the cell cycle arrest induced by DNA damage by inhibiting ATM and promoting PLK1 activation. The dashed arrow highlights the alleviation of cell cycle arrest in G2/M phase by phospho-PLK1-T210 in tumour cells without ALDOA

Automatic matches of the figure's words to Homo sapiens gene names (unchecked): ALDOA, PLK1, ATM
